Organism: Homo sapiens

Subunits
Cullin-1 (CUL1, UniProt Q13616). Core component of multiple cullin-RING-based SCF (SKP1-CUL1-F-box protein) E3 ubiquitin-protein ligase complexes, which mediate the ubiquitination of proteins involved in cell cycle progression, signal transduction and transcription. In the SCF complex, serves as a rigid scaffold that organizes the SKP1-F-box protein and RBX1 subunits. May contribute to catalysis through positioning of the substrate and the ubiquitin-conjugating enzyme. The E3 ubiquitin-protein ligase activity of the complex is dependent on the neddylation of the cullin subunit and exchange of the substrate recognition component is mediated by TIP120A/CAND1. The functional specificity of the SCF complex depends on the F-box protein as substrate recognition component. SCF(BTRC) and SCF(FBXW11) direct ubiquitination of CTNNB1 and participate in Wnt signaling. SCF(FBXW11) directs ubiquitination of phosphorylated NFKBIA. SCF(BTRC) directs ubiquitination of NFKBIB, NFKBIE, ATF4, SMAD3, SMAD4, CDC25A, FBXO5 and probably NFKB2. SCF(SKP2) directs ubiquitination of phosphorylated CDKN1B/p27kip and is involved in regulation of G1/S transition. SCF(SKP2) directs ubiquitination of ORC1, CDT1, RBL2, ELF4, CDKN1A, RAG2, FOXO1A, and probably MYC and TAL1. SCF(FBXW7) directs ubiquitination of cyclin E, NOTCH1 released notch intracellular domain (NICD), and probably PSEN1. SCF(FBXW2) directs ubiquitination of GCM1. SCF(FBXO32) directs ubiquitination of MYOD1. SCF(FBXO7) directs ubiquitination of BIRC2 and DLGAP5. SCF(FBXO33) directs ubiquitination of YBX1. SCF(FBXO1) directs ubiquitination of BCL6 and DTL but does not seem to direct ubiquitination of TP53. SCF(BTRC) mediates the ubiquitination of NFKBIA at 'Lys-21' and 'Lys-22'; the degradation frees the associated NFKB1-RELA dimer to translocate into the nucleus and to activate transcription. SCF(CCNF) directs ubiquitination of CCP110. SCF(FBXL3) and SCF(FBXL21) direct ubiquitination of CRY1 and CRY2. SCF(FBXO9) direct ubiquitination of TTI1 and TELO2. SCF(FBXO10) directs ubiquitination of BCL2.
E3 ubiquitin-protein ligase RBX1 (RBX1, UniProt P62877), EC 6.3.2.-. E3 ubiquitin ligase component of multiple cullin-RING-based E3 ubiquitin-protein ligase complexes which mediate the ubiquitination and subsequent proteasomal degradation of target proteins, including proteins involved in cell cycle progression, signal transduction, transcription and transcription-coupled nucleotide excision repair. The functional specificity of the E3 ubiquitin-protein ligase complexes depends on the variable substrate recognition components. As a component of the CSA complex promotes the ubiquitination of ERCC6 resulting in proteasomal degradation. Through the RING-type zinc finger, seems to recruit the E2 ubiquitination enzyme, like CDC34, to the complex and brings it into close proximity to the substrate. Probably also stimulates CDC34 autoubiquitination. May be required for histone H3 and histone H4 ubiquitination in response to ultraviolet and for subsequent DNA repair. Promotes the neddylation of CUL1, CUL2, CUL4 and CUL4 via its interaction with UBE2M. Involved in the ubiquitination of KEAP1, ENC1 and KLHL41. In concert with ATF2 and CUL3, promotes degradation of KAT5 thereby attenuating its ability to acetylate and activate ATM.
S-phase kinase-associated protein 1 (SKP1, UniProt P63208). Essential component of the SCF (SKP1-CUL1-F-box protein) ubiquitin ligase complex, which mediates the ubiquitination of proteins involved in cell cycle progression, signal transduction and transcription. In the SCF complex, serves as an adapter that links the F-box protein to CUL1. The functional specificity of the SCF complex depends on the F-box protein as substrate recognition component. SCF(BTRC) and SCF(FBXW11) direct ubiquitination of CTNNB1 and participate in Wnt signaling. SCF(FBXW11) directs ubiquitination of phosphorylated NFKBIA. SCF(BTRC) directs ubiquitination of NFKBIB, NFKBIE, ATF4, SMAD3, SMAD4, CDC25A, FBXO5 and probably NFKB2. SCF(SKP2) directs ubiquitination of phosphorylated CDKN1B/p27kip and is involved in regulation of G1/S transition. SCF(SKP2) directs ubiquitination of ORC1, CDT1, RBL2, ELF4, CDKN1A, RAG2, FOXO1A, and probably MYC and TAL1. SCF(FBXW7) directs ubiquitination of cyclin E, NOTCH1 released notch intracellular domain (NICD), and probably PSEN1. SCF(FBXW2) directs ubiquitination of GCM1. SCF(FBXO32) directs ubiquitination of MYOD1. SCF(FBXO7) directs ubiquitination of BIRC2 and DLGAP5. SCF(FBXO33) directs ubiquitination of YBX1. SCF(FBXO11) directs ubiquitination of BCL6 and DTL but does not seem to direct ubiquitination of TP53. SCF(BTRC) mediates the ubiquitination of NFKBIA at 'Lys-21' and 'Lys-22'; the degradation frees the associated NFKB1-RELA dimer to translocate into the nucleus and to activate transcription. SCF(CCNF) directs ubiquitination of CCP110. SCF(FBXL3) and SCF(FBXL21) direct ubiquitination of CRY1 and CRY2. SCF(FBXO9) direct ubiquitination of TTI1 and TELO2. SCF(FBXO10) direct ubiquitination of BCL2.
Nuclear-interacting partner of ALK (ZC3HC1, UniProt Q86WB0). Essential component of an SCF-type E3 ligase complex, SCF(NIPA), a complex that controls mitotic entry by mediating ubiquitination and subsequent degradation of cyclin B1 (CCNB1). Its cell-cycle-dependent phosphorylation regulates the assembly of the SCF(NIPA) complex, restricting CCNB1 ubiquitination activity to interphase. Its inactivation results in nuclear accumulation of CCNB1 in interphase and premature mitotic entry. May have an antiapoptotic role in NPM-ALK-mediated signaling events.

Enzyme or complex: Ubiquitin E3 ligase (NIPA, SKP1A, CUL1, RBX1)